GNB1 (Homo sapiens): relations recorded in NCI Pathway Interaction Database
Pathway Commons derived these pairs by rule from the database's reactions. Any PMIDs belong to those reactions, and may not test the pair.

GNB1 catalyses a step that follows the step catalysed by PIP5K1A [PMID 1333955, 1374290, 1374684, 1376928, 1381348, 1599430 and 184 more]; PIP5K1B [PMID 1333955, 1374290, 1374684, 1376928, 1381348, 1599430 and 187 more]; PIP5K1C [PMID 1333955, 1374290, 1374684, 1376928, 1381348, 1599430 and 187 more]; PITPNA [PMID 1652056, 7982920, 8052307, 9029085, 9307042, 9593664 and 24 more].
GNB1 catalyses a step that precedes the step catalysed by CSF2 [PMID 1652056, 7556092, 7982920, 8052307, 8643691, 9029085 and 34 more]; CSF2RA [PMID 1652056, 7556092, 7982920, 8052307, 8643691, 9029085 and 34 more]; CSF2RB [PMID 1652056, 7556092, 7982920, 8052307, 8643691, 9029085 and 34 more]; INPP5D [PMID 1374684, 1381348, 1652056, 2466336, 2833705, 7543144 and 164 more]; INPPL1 [PMID 1374684, 1381348, 1652056, 2466336, 2833705, 7543144 and 164 more].